Organism: Bacillus subtilis 168
Source: SubtiWiki

Genes in order:
1. csbX (BSU_27760): putative 2-oxoglutarate permease
2. bofC (BSU_27750): forespore regulator of the sigma-K checkpoint

Repressed by: ccpA
Sigma factor: sigB, sigF, sigG

Operon: csbX to bofC operon
